Regulog: RutR - Rhizobiales
Species: Rhizobiales
Database: RegPrecise 3
Biological process: Pyrimidine utilization
Effector: Uracil
Regulator family: TetR
Regulator type: Transcription factor
Regulation mode: repressor
Genomes: Mesorhizobium loti MAFF303099 (18 genes); Rhizobium sp. NGR234 (16 genes); Brucella melitensis 16M (6 genes); Agrobacterium tumefaciens str. C58 (Cereon) (23 genes); Rhizobium leguminosarum bv. viciae 3841 (20 genes); Mesorhizobium sp. BNC1 (16 genes); Sinorhizobium meliloti 1021 (18 genes); Bradyrhizobium sp. BTAi1 (9 genes); Rhizobium etli CFN 42 (20 genes)
Most common sites: ATTTTACCGTTTGATAAAAA, CTTATACCAAATGGTAAAAA, TGTTTACCAACCGGTCAAAT, ATTTGACCGGTTGGTAAACA, ATTTTACCGTTTGATAAATT, ATTTGACCGATTGGTAAACA

Regulated gene orthologs, most conserved first:
- rutR (Transcriptional regulator RutR of pyrimidine catabolism, TetR family): 9 of 9 genomes (mlr1634, NGR_c24820, BMEI1642, Atu2384, RL3715, Meso_2041, SMc01819, BBta_6034, RHE_CH03289)
- pydC (Beta-ureidopropionase (EC 3.5.1.6)): 9 of 9 genomes (mll1631, NGR_c24830, BMEI1643, Atu2385, RL3716, Meso_2043, SMc01820, BBta_6028, RHE_CH03290)
- pydX (Pyridine nucleotide-disulphide oxidoreductase associated with reductive pyrimidine catabolism): 8 of 9 genomes (mll1646, NGR_c24760, BMEI1638, RL3707, Meso_2057, SMc01814, BBta_6036, RHE_CH03277)
- pydA (Dihydropyrimidine dehydrogenase [NADP+] (EC 1.3.1.2)): 8 of 9 genomes (mll1643, NGR_c24770, BMEI1639, RL3708, Meso_2055, SMc01815, BBta_6035, RHE_CH03278)
- pydB (Dihydropyrimidinase (EC 3.5.2.2)): 8 of 9 genomes (mll1629, NGR_c24840, BMEI1644, Atu2386, RL3718, SMc01821, BBta_6029, RHE_CH03292)
- pntA (Predicted nucleoside ABC transporter, ATP-binding protein): 7 of 9 genomes (mlr3154, NGR_c34500, Atu0127, RL0197, Meso_3652, SMc04127, RHE_CH00188)
- pntB (Predicted nucleoside ABC transporter, permease protein 1): 7 of 9 genomes (mlr3155, NGR_c34510, Atu0128, RL0198, Meso_3653, SMc04126, RHE_CH00189)
- pntC (Predicted nucleoside ABC transporter, permease protein 2): 7 of 9 genomes (mlr3157, NGR_c34520, Atu0129, RL0199, Meso_3654, SMc04125, RHE_CH00190)
- cdd (Cytidine deaminase (EC 3.5.4.5)): 7 of 9 genomes (mlr3158, NGR_c34530, Atu0130, RL0200, Meso_3655, SMc04124, RHE_CH00191)
- deoD (Purine nucleoside phosphorylase (EC 2.4.2.1)): 7 of 9 genomes (mlr3159, NGR_c34540, Atu0131, RL0201, Meso_3656, SMc04123, RHE_CH00192)
- deoA (Thymidine phosphorylase (EC 2.4.2.4)): 7 of 9 genomes (mlr3160, NGR_c34550, Atu0133, RL0203, Meso_3657, SMc04122, RHE_CH00194)
- pntD (Predicted nucleoside ABC transporter, substrate-binding protein): 6 of 9 genomes (mlr3148, NGR_c35400, Atu0126, RL0196, SMc02884, RHE_CH00187)
- pytM (Predicted pyrimidine ABC transporter, substrate-binding protein): 5 of 9 genomes (mll4178, NGR_b02360, pRL90203, SMa2361, RHE_PB00102)
- pytN (Predicted pyrimidine ABC transporter, ATP-binding protein): 5 of 9 genomes (mll4176, NGR_b02350, pRL90205, SMa2365, RHE_PB00104)
- pytO (Predicted pyrimidine ABC transporter, permease protein 1): 5 of 9 genomes (mll4175, NGR_b02340, pRL90206, SMa2367, RHE_PB00105)
- pytQ (Predicted pyrimidine ABC transporter, permease protein 2): 5 of 9 genomes (mll4174, NGR_b02330, pRL90207, SMa2369, RHE_PB00106)
- deoC (Deoxyribose-phosphate aldolase (EC 4.1.2.4)): 3 of 9 genomes (Atu0132, RL0202, RHE_CH00193)
- pytA (Pyrimidine ABC transporter ATP-binding protein): 3 of 9 genomes (Atu2388, Meso_2044, BBta_6033)
- pytB (Pyrimidine ABC transporter, permease protein 1): 3 of 9 genomes (Atu2389, Meso_2045, BBta_6032)
- pytC (Pyrimidine ABC transporter, permease protein 2): 3 of 9 genomes (Atu2390, Meso_2046, BBta_6031)
- pytD (Pyrimidine ABC transporter, substrate-binding protein): 3 of 9 genomes (Atu2391, Meso_2047, BBta_6030)
- pytH (Predicted hydrolase): 3 of 9 genomes (pRL90204, SMa2363, RHE_PB00103)
- codA (Cytosine deaminase (EC 3.5.4.1)): 3 of 9 genomes (pRL90208, SMa2371, RHE_PB00107)
- praX (Omega-amino acid--pyruvate aminotransferase (EC 2.6.1.18)): 2 of 9 genomes (mll1632, Meso_2042)
- RL3717 (Hypothetical protein): 2 of 9 genomes (RL3717, RHE_CH03291)
- mll1644 (Predicted methyltransferase): 1 of 9 genomes (mll1644)
- rutA (Pyrimidine oxygenase): 1 of 9 genomes (Atu2500)
- rutB (Peroxyureidoacrylate / ureidoacrylate amido hydrolase): 1 of 9 genomes (Atu2499)
- rutC (Aminoacrylate peracid reductase): 1 of 9 genomes (Atu2498)
- rutD (Aminoacrylate hydrolase): 1 of 9 genomes (Atu2497)
- rutE (3-hydroxy propionic acid dehydrogenase): 1 of 9 genomes (Atu2496)
- rutF (Flavin reductase): 1 of 9 genomes (Atu2495)
- hpt (Hypoxanthine-guanine phosphoribosyltransferase (EC 2.4.2.8)): 1 of 9 genomes (Atu3604)
- Atu2387 (NTP pyrophosphohydrolase, MutT family): 1 of 9 genomes (Atu2387)
- Meso_2056 (Hypothetical protein): 1 of 9 genomes (Meso_2056)
